EC 2.7.1.138: ceramide kinase (BRENDA) (part 2 of 4)
Reaction: ATP + ceramide = ADP + ceramide 1-phosphate

Cofactors:
- no activity with GTP; Homo sapiens [Baumruker 2005]
- ATP; Homo sapiens, Mus musculus, Rattus norvegicus, Arabidopsis thaliana [Carre 2004, Yokota 2004, Kim 2005, Mitsutake 2004, Mitsutake 2005, Wijesinghe 2005, Van Overloop 2006, Kim 2006, Inagaki 2006, Graf 2007, Rovina 2006, Van Overloop 2007a, Mitra 2007, Lamour 2007, Payne 2014, Pastukhov 2014, Mietla 2013, Wijesinghe 2014, Simanshu 2013, Yu 2019, Hori 2020, Won 2018, Kukreti 2020, Newcomb 2018, Yang 2019]
- ATP (GGDG motif binding site is located in the C2-subdomain); Homo sapiens [Baumruker 2005]

Metals and ions:
- no stimulation by Mn2+, Ba2+, Cd2+ and Zn2+; Homo sapiens [Kolesnick 1990]
- Ca2+; Homo sapiens, Mus musculus [Lamour 2007, Graf 2008b, Hinkovska-Galcheva 2008]
- Ca2+ (0.0001-0.0005 mM, 15-20fold increase in activity, 0.0005 mM, 60fold stimulation); Rattus norvegicus [Bajjalieh 1989]
- Ca2+ (1 mM, stimulatory effect in the absence of Mg2+); Homo sapiens [Van Overloop 2006]
- Ca2+ (activates the enzyme); Mus musculus [Kim 2005]
- Ca2+ (activation); Homo sapiens [Baumruker 2005]
- Ca2+ (at 3 mM); Homo sapiens [Wijesinghe 2005]
- Ca2+ (at 3 mM CaCl2); Homo sapiens [Carre 2004]
- Ca2+ (ceramide kinase is Ca2+-dependent); Homo sapiens [Shimizu 2009]
- Ca2+ (completely dependent on, regulatory function for enzyme activity, calmodulin is involved in the Ca2+-dependent activation of ceramide kinase as a calcium-sensor); Mus musculus [Mitsutake 2005]
- Ca2+ (optimal activation at 1 mM, enzyme is a mediator of calcium-dependent degranulation in mast cells); Mus musculus [Mitsutake 2004]
- Ca2+ (required for activity, 60 nM - 3 mM, 20fold linear increase in activity, progressive loss of activity at higher concentrations); Homo sapiens [Kolesnick 1990]
- Ca2+ (stimulates to a lesser extent than Mg2+); Homo sapiens [Van Overloop 2006]
- Ca2+ (stimulation above 0.0001 mM, maximal activation at 0.5 mM); Homo sapiens [Sugiura 2002]
- Ca2+ (the intracellular calcium chelator BAPTA (1,2-bis(2-aminophenoxy)ethane-N,N,N',N'-tetraacetic acid) decreases ceramide 1-phosphate formation by almost 100%, demonstrating the total dependence of ceramide kinase on Ca2+-ions); Mus musculus [Boath 2008]
- Mg2+ (0.3-30 mM stimulates); Homo sapiens [Kolesnick 1990]
- Mg2+ (3 mM, highly dependent on Mg2+); Homo sapiens [Van Overloop 2006]
- Mg2+ (activation); Homo sapiens [Baumruker 2005]
- Mg2+ (at 100 mM); Homo sapiens [Wijesinghe 2005]
- Mg2+ (at 3 mM MgCl2); Mus musculus, Rattus norvegicus [Van Overloop 2006]
- Mg2+ (millimolar concentrations, 20fold stimulation); Rattus norvegicus [Bajjalieh 1989]
- Mg2+ (required); Homo sapiens, Mus musculus, Rattus norvegicus, Arabidopsis thaliana [Payne 2014, Pastukhov 2014, Mietla 2013, Wijesinghe 2014, Simanshu 2013, Yu 2019, Hori 2020, Won 2018, Kukreti 2020, Newcomb 2018, Yang 2019]
- Mg2+ (the recombinant enzyme is highly dependent on Mg2+, at 3 mM MgCl2, preferred divalent cation); Homo sapiens [Van Overloop 2006]
- NaCl (at 50 mM); Homo sapiens [Carre 2004, Wijesinghe 2005]

Activators (+):
- (2R)-isomers of (2S)-substrates are stimulatory; Homo sapiens [Van Overloop 2006]
- the enzyme is induced by the calcium triggers interleukin-1beta and IgE/Ag due to calcium mobilization; Homo sapiens [Baumruker 2005]
- A23187 (calcium ionophore, 216% activation of ceramide kinase in A549 lung adenocarcinoma cells); Homo sapiens [Pettus 2003]
- Ca2+ (1 mM, stimulatory effect in the absence of Mg2+); Homo sapiens [Van Overloop 2006]
- Calcium; Homo sapiens [Lamour 2008]
- Calmodulin (binding site is located at residues 422-435, which form a amphipathic helical wheel, motif 1-8-14, calmodulin is involved in the Ca2+-dependent activation of ceramide kinase as a calcium-sensor); Mus musculus [Mitsutake 2005]
- interleukin-1 beta (187% activation of ceramide kinase in A549 lung adenocarcinoma cells); Homo sapiens [Pettus 2003]
- Mg2+ (3 mM, highly dependent on Mg2+); Homo sapiens [Van Overloop 2006]
- peroxisome proliferator-activated receptor beta (upregulation of CERK through activation of peroxisome proliferator-activated receptor beta (PPARbeta) results in decreased intracellular ceramide levels and increased cell survival with less cell death); Mus musculus [Tsuji 2008]
- Phorbol esters (e.g. PMA); Homo sapiens [Baumruker 2005]

Inhibitors (-):
- no inhibition by ceramide analogues containing a carboxy group, i.e. N-acylated amino acids; Homo sapiens [Van Overloop 2006]
- not inhibited by 1,2-diacylglycerol; Homo sapiens [Kolesnick 1990]
- (4aR,6aS,12aS,12bR)-10-hydroxy-4,4,6a,12b-tetramethyl-1,3,4,4a,5,6,6a,12,12a,12b-decahydro-2H-benzo(a)xanthene-8,11-dione (KD, enantiomer of K1, strongly inhibits CerK activity); Rattus norvegicus [Kumada 2007]
- (4aS,6aR,12aR,12bS)-10-hydroxy-4,4,6a,12b-tetramethyl-1,3,4,4a,5,6,6a,12,12a,12b-decahydro-2H-benzo(a)xanthene-8,11-dione (K1, non-competitive, suppresses the activation of mast cells, strongly inhibits CerK activity); Rattus norvegicus [Kumada 2007]
- (4aS,6aR,12aR,12bS)-10-hydroxy-4,4,6a,12b-tetramethyl-1,3,4,4a,5,6,6a,12,12a,12b-decahydro-2H-benzo(a)xanthene-8,11-dione (ceramide kinase inhibitor K1, reduces the differences in degranulation observed between the bone marrow-derived mast cells from CERK-/- and wild-type mice in a dose-dependent manner); Mus musculus [Mitsutake 2010]
- 1alpha,25-dihydroxyvitamin D3 (enzyme activity decreases by approximately 40% in the presence of the hormone); Homo sapiens [Bini 2012]
- 2,5-dihydroxy-3-(((1R,4aR,8aR)-5,5,8a-trimethyl-2-methylidenedecahydronaphthalen-1-yl)methyl)cyclohexa-2,5-diene-1,4-dione (KB, enantiomer of K1, strongly inhibits CerK activity); Rattus norvegicus [Kumada 2007]
- 2,5-dihydroxy-3-(((1S,2S,4aS,8aR)-2,5,5,8a-tetramethyldecahydronaphthalen-1-yl)methyl)cyclohexa-2,5-diene-1,4-dione (KC, F12509A with an additional hydrogen at the double bond in methylene position, weak inhibition); Rattus norvegicus [Kumada 2007]
- 2,5-dihydroxy-3-(((1S,4aS,8aS)-5,5,8a-trimethyl-2-methylidenedecahydronaphthalen-1-yl)methyl)cyclohexa-2,5-diene-1,4-dione (F12509A, inhibitor of sphingosine kinase 1, weak inhibition); Rattus norvegicus [Kumada 2007]
- 2,5-dihydroxy-3-[[(4aS,8aS)-2,5,5,8a-tetramethyl-3,4,4a,5,6,7,8,8a-octahydronaphthalen-1-yl]methyl]cyclohexa-2,5-diene-1,4-dione (K1, novel F-12509A olefin isomer, inhibitor decreases ceramide 1-phosphate levels without changing other lipids such as ceramide and sphingomyelin); Homo sapiens [Shimizu 2009]
- 3,3-cholamidopropyl-dimethylammonio-1-propanesulfonate (almost complete inhibition at high concentrations); Homo sapiens [Van Overloop 2006]
- 3-(cyclohexylmethyl)-2,5-dihydroxycyclohexa-2,5-diene-1,4-dione (K2, cyclohexane derivative with a benzoquinone, weak inhibition); Rattus norvegicus [Kumada 2007]
- adamantane-1-carboxylic acid (2-benzoylamino-benzothiazol-6-yl)amide (NVP-231, a potent, specific, and reversible CerK inhibitor that competitively inhibits binding of ceramide to CerK); Homo sapiens [Graf 2008c]
- all-trans retinoic acid (inhibits ceramide kinase transkription in neuroblastoma cells); Homo sapiens [Murakami 2010]
- C2-ceramide; Homo sapiens [Baumruker 2005]
- Ca2+ (above 1 mM; inhibition above 1 mM); Homo sapiens [Van Overloop 2006]
- ceramide kinase inhibitor K1; Mus musculus [Won 2018]
- D-erythro-N,N-dimethylsphingosine; Homo sapiens [Van Overloop 2006]
- dimethylsphingosine (DMS); Homo sapiens [Don 2008]
- F-12509A (0.1 mM, 40-50% inhibition, sphingosine kinase inhibitor); Homo sapiens [Sugiura 2002]
- KN-93; Mus musculus [Mitsutake 2005]
- lauryldimethylammonium N-oxide (inhibitory at low concentrations); Homo sapiens [Van Overloop 2006]
- N,N-dimethylsphingosine (0.1 mM, 65% inhibition); Homo sapiens [Sugiura 2002]
- N-[2-(benzoylamino)-6-benzothiazolyl]-tricyclo[3.3.1.13,7] decane-1-carboxamide (NVP-231); Mus musculus [Yu 2019]
- N-[2-(benzoylamino)-6-benzothiazolyl]-tricyclo[3.3.1.13,7] decane-1-carboxamide (NVP-231, a potent inhibitor of CerK); Homo sapiens [Hori 2020]
- N-acetyl-D-erythro-sphingenine (substrate inhibition above 0.1 mM); Homo sapiens [Van Overloop 2006]
- N-acetylsphingosine (i.e. C2-Cer, in vivo during inhibition of mast cell degranulation); Mus musculus [Mitsutake 2004]
- N-ethyl-maleimide (thiol modifiying agent stops CerK acitivity, demonstrating that CerK contains exposed cysteine residues important for enzymatic activity); Homo sapiens [Lidome 2008]
- N-laurylsarcosine (inhibitory at low concentrations); Homo sapiens [Van Overloop 2006]
- NVP-231 (diamino-benzothiazole derivative, potent inhibitor, no inhibition with its analog NVP-995); Homo sapiens [Graf 2008a]
- NVP-231 (inhibits enzyme catalysis); Mus musculus, Rattus norvegicus [Pastukhov 2014]
- NVP-231 (potent inhibition of ceramide kinase catalyzed production of ceramide 1-phosphate both in vitro and in cell-based assays); Mus musculus [Niwa 2009]
- octyl-beta-D-glucopyranoside (almost complete inhibition at high concentrations); Homo sapiens [Van Overloop 2006]
- siRNA (downregulation of CerK with siRNA targeted against Cerk reduced cellular proliferation within 48 hours); Homo sapiens, Mus musculus [Mitra 2007]
- sphinganine; Homo sapiens [Van Overloop 2006]
- sphingenine; Homo sapiens [Van Overloop 2006]
- sphingosine (0.1 mM, 55% inhibition); Homo sapiens [Sugiura 2002]
- W-7 (calmodulin antagonist); Mus musculus [Mitsutake 2005]
- ZK191784 (enzyme activity decreases by approximately 25% in the presence of the hormone analogue); Homo sapiens [Bini 2012]

Ki:
- 0.0022 mM for (4aS,6aR,12aR,12bS)-10-hydroxy-4,4,6a,12b-tetramethyl-1,3,4,4a,5,6,6a,12,12a,12b-decahydro-2H-benzo(a)xanthene-8,11-dione; Rattus norvegicus [Kumada 2007]
- 0.0033 mM for (4aR,6aS,12aS,12bR)-10-hydroxy-4,4,6a,12b-tetramethyl-1,3,4,4a,5,6,6a,12,12a,12b-decahydro-2H-benzo(a)xanthene-8,11-dione; Rattus norvegicus [Kumada 2007]
- 0.452 mM for 2,5-dihydroxy-3-(((1S,2S,4aS,8aR)-2,5,5,8a-tetramethyldecahydronaphthalen-1-yl)methyl)cyclohexa-2,5-diene-1,4-dione; Rattus norvegicus [Kumada 2007]

IC50:
- 0.000012 mM for adamantane-1-carboxylic acid (2-benzoylamino-benzothiazol-6-yl)amide; Homo sapiens [Graf 2008c]
- 0.000012 mM for NVP-231; Homo sapiens [Graf 2008a]

KM:
- kinetics of recombinant enzymes; Homo sapiens [Van Overloop 2006]
- 0.001 mM for N-(6-((7-nitro-2-1,3-benzoxadiazol-4-yl)amino)hexanoyl)-D-erythro-sphingosine; Homo sapiens [Don 2008]
- 0.004 mM for stearoylceramide (pH 7.4, 30°C, without Ca2+); Rattus norvegicus [Bajjalieh 1989]
- 0.009 mM for stearoylceramide (pH 7.4, 30°, in the presence of 0.010 mM Ca2+); Rattus norvegicus [Bajjalieh 1989]
- 0.02 mM for N-acetyl-D-erythro-sphingenine (pH 7.2, 37°C, recombinant enzyme); Homo sapiens [Van Overloop 2006]
- 0.022 mM for N-acetyl-sphingenine; Homo sapiens [Van Overloop 2006]
- 0.025 mM for ATP (pH 7.0, 22°C); Homo sapiens [Kolesnick 1990]
- 0.03 mM for N-hexanoyl-D-erythro-sphingenine (pH 7.2, 37°C, recombinant enzyme); Homo sapiens [Van Overloop 2006]
- 0.03 mM for N-hexanoyl-sphingenine; Homo sapiens [Van Overloop 2006]
- 0.031 mM for ATP; Homo sapiens [Munagala 2007]
- 0.032 mM for ATP (pH 7.2, 30°C, recombinant ceramide kinase); Homo sapiens [Sugiura 2002]
- 0.032 mM for ATP (recombinant enzyme); Homo sapiens [Baumruker 2005]
- 0.042 mM for ATP (assay mixture is composed of 0.88 mM ceramide, 1 mM cardiolipin, 1.5% beta-octylglucoside, 0.2 mM diethylenetriaminepenta-acetic acid, 20 mM MOPS, pH 7.2, 50 mM NaCl, 10 mM dithiothreitol, 2 mM EGTA, 3 mM CaCl2 and 0.5 mM ATP, at 30°C); Homo sapiens [Rovina 2006]
- 0.045 mM for ceramide (pH 7.0, 22°C); Homo sapiens [Kolesnick 1990]
- 0.052 mM for ATP (assay mixture is composed of 0.88 mM ceramide, 1 mM cardiolipin, 1.5% beta-octylglucoside, 0.2 mM diethylenetriaminepenta-acetic acid, 20 mM MOPS, pH 7.2, 50 mM NaCl, 10 mM dithiothreitol, 2 mM EGTA, 3 mM CaCl2 and 0.5 mM ATP, at 30°C); Homo sapiens [Rovina 2006]
- 0.107 mM for C12-ceramide; Homo sapiens [Munagala 2007]
- 0.168 mM for ATP; Homo sapiens [Don 2008]
- 0.187 mM for ceramide (recombinant enzyme); Homo sapiens [Baumruker 2005]
- 0.19 mM for ceramide (pH 7.2, 30°C, recombinant ceramide kinase); Homo sapiens [Sugiura 2002]
- 0.194 mM for ceramide (assay mixture is composed of 0.88 mM ceramide, 1 mM cardiolipin, 1.5% beta-octylglucoside, 0.2 mM diethylenetriaminepenta-acetic acid, 20 mM MOPS, pH 7.2, 50 mM NaCl, 10 mM dithiothreitol, 2 mM EGTA, 3 mM CaCl2 and 0.5 mM ATP, at 30°C); Homo sapiens [Rovina 2006]
- 0.205 mM for ceramide (assay mixture is composed of 0.88 mM ceramide, 1 mM cardiolipin, 1.5% beta-octylglucoside, 0.2 mM diethylenetriaminepenta-acetic acid, 20 mM MOPS, pH 7.2, 50 mM NaCl, 10 mM dithiothreitol, 2 mM EGTA, 3 mM CaCl2 and 0.5 mM ATP, at 30°C); Homo sapiens [Rovina 2006]
- 0.4 mM for ATP (in the presence of 3 mM Mg2+); Homo sapiens [Van Overloop 2006]
- 19.2 mM for ceramide (recombinant mutant L10I); Mus musculus [Kim 2005]
- 20.9 mM for ceramide (recombinant wild-type enzyme); Mus musculus [Kim 2005]
- 82.7 mM for ATP (recombinant mutant L10I); Mus musculus [Kim 2005]
- 85.6 mM for ATP (recombinant wild-type enzyme); Mus musculus [Kim 2005]

Specific activity:
- assay development utilizing Triton X-100 mixed micelles with cardiolipin, beta-octylglucoside, and diethylene pentaacetic acid; Homo sapiens [Wijesinghe 2005]
- enzyme activity is decreased during all-trans retinoic acid-induced neuronal differentiation of SH-SY5Y cells, all-trans retinoic acid reduces CERK protein and mRNA level in a time- and concentration-dependent manner, all-trans retinoic acid reduces cellular enzyme product ceramide 1-phosphate to 60% of control cells; Homo sapiens [Murakami 2010]
- the specific CERK activity in cells exposed for 16-18 h to 0.005 mM C6-ceramide dropped to 18.7%; Cricetulus griseus [Van Overloop 2007b]
- 0.000000004 µmol/min/mg (liver of wild-type mice); Mus musculus [Graf 2008b]
- 0.000000028 µmol/min/mg (kidney of wild-type mice); Mus musculus [Graf 2008b]
- 0.000000038 µmol/min/mg (pancreas of wild-type mice); Mus musculus [Graf 2008b]
- 0.000001191 µmol/min/mg (testis of wild-type mice); Mus musculus [Graf 2008b]
- 0.00000141 µmol/min/mg (cerebellum of wild-type mice); Mus musculus [Graf 2008b]
- 0.00125 µmol/min/mg (pH 7.2, 30°C, recombinant ceramide kinase); Homo sapiens [Bektas 2003]
- 0.92-5.4 µmol/min/mg (recombinant enzyme in CHO cell extract, substrate N-C6-D-erythro-sphingenine); Homo sapiens [Van Overloop 2006]

Function:
- malfunction (Arabidopsis thaliana cell-death mutant, accelerated cell death5 (acd5), which accumulates ceramides and exhibits spontaneous cell death late in development. NaCl enhances disease resistance and suppresses cell death in ceramide kinase mutants partly via a mechanism that depends on abscisic acid (ABA) and salicylic acid (SA) antagonistic interaction, and enhances disease resistance independent of pattern-triggered immune responses. 300 mM NaCl suppresses the cell-death phenotype of the acd5 mutant without inhibiting plant growth); Arabidopsis thaliana [Yang 2019]
- malfunction (a mutation in ceramide kinase specifically leads to proteolysis of NORPA, consequent loss of phosphoinositide-specific phospholipase C activity, and failure in light signal transduction, a significant increase in ceramide, resulting from lack of ceramide kinase, perturbs the membrane microenvironment of phosphatidylinositol-4,5-bisphosphate, altering its distribution); Drosophila melanogaster [Dasgupta 2009]
- malfunction (a specific inhibitor of ceramide kinase inhibits TGF-beta-induced migration of BM-MSCs and N-cadherin that is necessary for BM-MSCs migration in response to TGF-beta); Mus musculus [Yu 2019]
- malfunction (capillary-like tube formation is significantly impaired in CerK-deficient cells or in wild type cells treated with NVP-231 as compared with untreated wild type cells, ceramide kinase ablation increases serum ceramide levels at the expense of dihydroceramide levels without affecting sphingosine, dihydrosphingosine, sphingosine-1-phosphate or dihydrosphingosine-1-phosphate levels, in both Cerk -/- and NVP-231-treated cells, the density of the cell monolayer area is in increased at the expense of the tube forming area); Mus musculus [Niwa 2009]
- malfunction (cells lacking acid sphingomyelinase (ASM) have decreased ceramide 1-phosphate production following TNF-alpha treatment, suggesting that ASM may be acting upstream of CERK. Effect of CERK knockdown on lipid levels of ceramide 1-phosphate, ceramide, and sphingosine, overview. Knockdown of CERK in the presence of ASM overexpression led to a decrease in CCL5 levels on the protein and message levels); Homo sapiens [Newcomb 2018]
- malfunction (genetic ablation of CERK reduces basal ceramide 1-phosphate levels. CERK-/- knockout mouse cells show 52-74% reduced ceramide 1-phosphate contents and significantly lower levels of multiple eicosanoids compared to wild-type. Induction of eicosanoid synthesis by calcium ionophore is significantly reduced in the CERK-/- primary mouse embryonic fibroblasts. The CERK-/- mouse has adapted to loss of CERK in regards to airway hyper-responsiveness as compared with CERK siRNA treatment. Eicosanoids produced by immortalized primary mouse embryonic fibroblasts, overview); Mus musculus [Mietla 2013]
- malfunction (genetic ablation of CERK results in decreased levels of ceramide 1-phosphate in fibroblasts and inhibits the ability of fibroblasts to release arachidonic acid in response to mechanical trauma. Simulation of mechanical trauma of a wound by scratching a monolayer of fibroblasts from CERK+/+ mice demonstrates steadily increasing levels of arachidonic acid in a time-dependent manner in stark contrast to CERK-/- fibroblasts, reflected in scratch-induced eicosanoid levels. Loss of proper eicosanoid response translated into an abnormal migration pattern for the fibroblasts isolated from CERK-/-. Neither the wild-type nor the CERK-null fibroblasts demonstrated additional changes to the endogenous ceramide 1-phosphate content upon induction of mechanical trauma. The migratory response to wounding of CERK-/- fibroblasts can be rescued via the addition of exogenous eicosanoids); Mus musculus [Wijesinghe 2014]
- malfunction (knockdown of CerK and overexpression of HA-tagged CerK down- and upregulated the formation of ceramide-1-phosphate (C1P), respectively. When knockdown or overexpression of CerK is performed, Ca2+-induced release of [3H] noradrenaline is reduced or enhanced, respectively, but neurite extension is not modified. A limited change in cellular sphingolipid levels by knockdown of CerK. The levels of ceramide, sphingomyelin, and monohexosylceramide, including their total levels and levels of their subspecies with irrespective of N-acyl chain lengths, and those of sphingosine, sphingomyelin 1-phosphate, and their dihydro-forms are not affected by the CerK knockdown in PC12 cells); Homo sapiens [Hori 2020]
- malfunction (loss of CerK sensitized cells towards stress-induced apoptosis, loss of CerK facilitates apoptosis induced by stress factors such as staurosporine or TNFalpha combined with cycloheximide. Cell treatment with enzyme inhibitor NVP-231 decreases DNA synthesis, but not agonist-stimulated arachidonic acid release or PGE2 synthesis, overview); Rattus norvegicus [Pastukhov 2014]
- malfunction (loss of CerK sensitized cells towards stress-induced apoptosis, loss of CerK facilitates apoptosis induced by stress factors such as staurosporine or TNFalpha combined with cycloheximide. Cell treatment with enzyme inhibitor NVP-231 decreases DNA synthesis, but not agonist-stimulated arachidonic acid release or PGE2 synthesis. Proliferation but not arachidonic acid release or PGE2 synthesis is reduced in CERK knockout cells, overview); Mus musculus [Pastukhov 2014]
- malfunction (miR-34a targets CERK resulting in ceramide accumulation, activation of PP2A and the pJNK pathway in muscle and C2C12 myoblasts. Overexpression of miR-34a in C2C12 myoblasts leads to alterations in the insulin signaling pathway, which are rescued by its antagonism); Mus musculus [Kukreti 2020]
- malfunction (treatment with ceramide kinase inhibitor K1, or nSMase inhibitor GW4869, decreases dopamine uptake in PC-12 cells, although the application of FB1, a ceramide synthase inhibitor, does not affect dopamine uptake. Transfection of nSMase2 and CERK siRNA decrease the dopamine transporter (DAT) surface level in PC-12 cells. SM-derived ceramide 1-phosphate affects cell surface levels of DAT. Protein-protein interaction between nSMase2 and DAT occur in the mouse striatum. Treatment of CERK knockdown PC-12 cells with C8-ceramide partially rescues the nSMase2 siRNA-induced decrease in DA uptake by about 40%, while treatment of C8-ceramide 1-phosphate also partially rescues the CERK sRNA-induced decrease in DA utake by about 45%); Mus musculus [Won 2018]
- metabolism (functional role of the ASM/CERK pathway in cancer cell migration, and of the ASM/CERK signaling axis in cytokines associated with EMT, cell migration, and invasiveness); Homo sapiens [Newcomb 2018]
- metabolism (involvement of the lysosome pathway in CerK levels and ceramide 1-phosphate formation); Homo sapiens [Hori 2020]
- metabolism (myostatin (Mstn) and microRNA miR-34a antagonism can help ameliorate ceramide accumulation and loss of insulin sensitivity in aging skeletal muscle); Mus musculus [Kukreti 2020]
- metabolism (sphingolipid metabolism); Homo sapiens [Ruckhaeberle 2009]
- physiological function (CERK is required for eicosanoid biosynthesis in response to mechanical insult. Proper migration of fibroblasts is one of the necessary steps of wound healing, requirement for the CERK-derived ceramide 1-phosphate in the proper healing response of wounds); Mus musculus [Wijesinghe 2014]
- physiological function (CERK is required for eicosanoid biosynthesis in response to mechanical insult. Simulation of mechanical trauma of a wound demonstrates steadily increasing levels of arachidonic acid in a time-dependent manner reflected in scratch-induced eicosanoid levels. Proper migration of fi broblasts is one of the necessary steps of wound healing, requirement for the CERK-derived ceramide 1-phosphate in the proper healing response of wounds); Homo sapiens [Wijesinghe 2014]
- physiological function (TNF-alpha induces the formation of ceramide 1-phosphate (C-1-P) in a CERK-dependent manner. Silencing of CERK blocks CCL5 production in response to TNF-alpha. ASM and CERK induce a highly concordant program of cytokine production and both are required for migration of breast cancer cells. ASM can produce ceramide which is then converted to ceramide 1-phosphate by CERK, and that ceramide 1-phosphate is required for production of CCL5 and several cytokines and chemokines, with roles in cell migration. Enzyme CERK is required for CCL5 production and sufficient to induce CCL5 in MCF-7 breast cancer cells); Homo sapiens [Newcomb 2018]
- physiological function (a role for ceramide kinase in the production of eicosanoids. The initial rate-limiting step in eicosanoid biosynthesis is started by the activation of group IVA phospholipase A, 2cPLA2alpha, which is activated by direct binding of the C2 domain to ceramide-1-phosphate); Mus musculus [Mietla 2013]
- physiological function (ceramide kinase (CerK) phosphorylates ceramide to ceramide-1-phosphate (C1P). The activity of CerK is regulated by post-translational modifications including phosphorylation, CerK has a role in neuronal functions); Homo sapiens [Hori 2020]
- physiological function (ceramide kinase catalyzed formation of ceramide 1-phosphate may regulate angiogenesis by a novel mechanism that is independent of sphingosine-1-phosphate formation and signaling); Mus musculus [Niwa 2009]
- physiological function (ceramide kinase catalyzes the generation of the sphingolipid ceramide-1-phosphate, which regulates various cellular functions including cell growth and death, and inflammation. Ceramide kinase contributes to proliferation but not to prostaglandin E2 formation in renal mesangial cells and fibroblasts); Mus musculus, Rattus norvegicus [Pastukhov 2014]
- physiological function (ceramide kinase might act as an modulator for mild and chronic activation of mast cells, thus increasing sensitivity to cytoplasmic Ca2+. CERK-/- mice are less prone to exhibiting a passive cutaneous anaphylactic shock-reaction compared to wild-type mice, the differences are not significant. In bone marrow-derived mast cells from CERK-/- mice activated by cross-linking antigen /IgE, low concentrations of Ag+ have a reduced effect on degranulation. Similarly, when the cells are activated with calcium ionophore to focus on the downstream signaling of Ca2+-elevation, only a low concentration of ionophore has a reduced effect on degranulation); Mus musculus [Mitsutake 2010]
- physiological function (ceramide kinase promotes tumor cell survival and mammary tumor recurrence. Ceramide kinase is required for mammary tumor recurrence following HER2/neu pathway inhibition and is spontaneously upregulated during tumor recurrence in multiple genetically engineered mouse models for breast cancer. CERK expression is associated with an increased risk of recurrence in women with breast cancer, Cerk promotes tumor cell survival in vivo); Homo sapiens [Payne 2014]
- physiological function (ceramide kinase, is a novel regulator of phosphoinositide-specific phospholipase C signaling and photoreceptor homeostasis, DCERK has a diacylglycerol kinase domain and a Ca2+/calmodulin binding domain); Drosophila melanogaster [Dasgupta 2009]

References:
[Bajjalieh 1989] Bajjalieh, S.M.; Martin, T.F.J.; Floor, E. Synaptic vesicle ceramide kinase. A calcium-stimulated lipid kinase that co-purifies with brain synaptic vesicles (1989), J. Biol. Chem., 264, 14354-14360.
[Kolesnick 1990] Kolesnick, R.N.; Hemer, M.R. Characterization of a ceramide kinase activity from human leukemia (HL-60) cells. Separation from diacylglycerol kinase activity (1990), J. Biol. Chem., 265, 18803-18808.
[Sugiura 2002] Sugiura, M.; Kono, K.; Liu, H.; Shimizugawa, T.; Minekura, H.; Spiegel, S.; Kohama, T. Ceramide kinase, a novel lipid kinase. Molecular cloning and functional characterization (2002), J. Biol. Chem., 277, 23294-23300.
[Bektas 2003] Bektas, M.; Jolly, P.S.; Milstien, S.; Spiegel, S. A specific ceramide kinase assay to measure cellular levels of ceramide (2003), Anal. Biochem., 320, 259-265.
[Pettus 2003] Pettus, B.J.; Bielawska, A.; Spiegel, S.; Roddy, P.; Hannun, Y.A.; Chalfant, C.E. Ceramide kinase mediates cytokine- and calcium ionophore-induced arachidonic acid release (2003), J. Biol. Chem., 278, 38206-38213.
[Carre 2004] Carre, A.; Graf, C.; Stora, S.; Mechtcheriakova, D.; Csonga, R.; Urtz, N.; Billich, A.; Baumruker, T.; Bornancin, F. Ceramide kinase targeting and activity determined by its N-terminal pleckstrin homology domain (2004), Biochem. Biophys. Res. Commun., 324, 1215-1219.
[Yokota 2004] Yokota, H.; Yatomi, Y.; Mashige, F.; Nakahara, K. Expression of ceramide kinase in hematopoietic cells (2004), Eur. J. Haematol., 73, 307-308.
[Kim 2005] Kim, T.J.; Mitsutake, S.; Kato, M.; Igarashi, Y. The leucine 10 residue in the pleckstrin homology domain of ceramide kinase is crucial for its catalytic activity (2005), FEBS Lett., 579, 4383-4388.
[Baumruker 2005] Baumruker, T.; Bornancin, F.; Billich, A. The role of sphingosine and ceramide kinases in inflammatory responses (2005), Immunol. Lett., 96, 175-185.
[Mitsutake 2004] Mitsutake, S.; Kim, T.J.; Inagaki, Y.; Kato, M.; Yamashita, T.; Igarashi, Y. Ceramide kinase is a mediator of calcium-dependent degranulation in mast cells (2004), J. Biol. Chem., 279, 17570-17577.
[Mitsutake 2005] Mitsutake, S.; Igarashi, Y. Calmodulin is involved in the Ca2+-dependent activation of ceramide kinase as a calcium-sensor (2005), J. Biol. Chem., 280, 40436-40441.
[Wijesinghe 2005] Wijesinghe, D.S.; Massiello, A.; Subramanian, P.; Szulc, Z.; Bielawska, A.; Chalfant, C.E. Substrate specificity of human ceramide kinase (2005), J. Lipid Res., 46, 2706-2716.
[Van Overloop 2006] Van Overloop, H.; Gijsbers, S.; Van Veldhoven, P.P. Further characterization of mammalian ceramide kinase. Substrate delivery and (stereo)specificity, tissue distribution and subcellular localization studies (2006), J. Lipid Res., 47, 268-283.
[Kim 2006] Kim, T.J.; Mitsutake, S.; Igarashi, Y. The interaction between the pleckstrin homology domain of ceramide kinase and phosphatidylinositol 4,5-bisphosphate regulates the plasma membrane targeting and ceramide 1-phosphate levels (2006), Biochem. Biophys. Res. Commun., 342, 611-617.
[Inagaki 2006] Inagaki, Y.; Mitsutake, S.; Igarashi, Y. Identification of a nuclear localization signal in the retinitis pigmentosa-mutated RP26 protein, ceramide kinase-like protein (2006), Biochem. Biophys. Res. Commun., 343, 982-987.
[Graf 2007] Graf, C.; Rovina, P.; Tauzin, L.; Schanzer, A.; Bornancin, F. Enhanced ceramide-induced apoptosis in ceramide kinase overexpressing cells (2007), Biochem. Biophys. Res. Commun., 354, 309-314.
[Rovina 2006] Rovina, P.; Jaritz, M.; Hoefinger, S.; Graf, C.; Devay, P.; Billich, A.; Baumruker, T.; Bornancin, F. A critical beta6-beta7 loop in the pleckstrin homology domain of ceramide kinase (2006), Biochem. J., 400, 255-265.
[Van Overloop 2007a] Van Overloop, H.; Denizot, Y.; Baes, M.; Van Veldhoven, P.P. On the presence of C2-ceramide in mammalian tissues: possible relationship to etherphospholipids and phosphorylation by ceramide kinase (2007), Biol. Chem., 388, 315-324.
[Mitra 2007] Mitra, P.; Maceyka, M.; Payne, S.G.; Lamour, N.; Milstien, S.; Chalfant, C.E.; Spiegel, S. Ceramide kinase regulates growth and survival of A549 human lung adenocarcinoma cells (2007), FEBS Lett., 581, 735-740.
[Lamour 2007] Lamour, N.F.; Stahelin, R.V.; Wijesinghe, D.S.; Maceyka, M.; Wang, E.; Allegood, J.C.; Merrill, A.H.; Cho, W.; Chalfant, C.E. Ceramide kinase uses ceramide provided by ceramide transport protein: localization to organelles of eicosanoid synthesis (2007), J. Lipid Res., 48, 1293-1304.
[Don 2008] Don, A.S.; Rosen, H. A fluorescent plate reader assay for ceramide kinase (2008), Anal. Biochem., 375, 265-271.
[Graf 2008a] Graf, C.; Rovina, P.; Bornancin, F. A secondary assay for ceramide kinase inhibitors based on cell growth inhibition by short-chain ceramides (2008), Anal. Biochem., 384(1), 166-169.
[Munagala 2007] Munagala, N.; Nguyen, S.; Lam, W.; Lee, J.; Joly, A.; McMillan, K.; Zhang, W. Identification of small molecule ceramide kinase inhibitors using a homogeneous chemiluminescence high throughput assay (2007), Assay Drug Dev. Technol., 5, 65-74.
[Van Overloop 2007b] Van Overloop, H.; Van Veldhoven, P.P. Ceramide-dependent release of ceramide kinase from cultured cells (2007), Biochem. Biophys. Res. Commun., 364, 169-174.
[Lidome 2008] Lidome, E.; Graf, C.; Jaritz, M.; Schanzer, A.; Rovina, P.; Nikolay, R.; Bornancin, F. A conserved cysteine motif essential for ceramide kinase function (2008), Biochimie, 90, 1560-1565.
[Kumada 2007] Kumada, H.; Mitsutake, S.; Inagaki, Y.; Mitsunaga, S.; Tsuchikawa, H.; Katsumura, S.; Igarashi, Y. Kinetics of the ceramide kinase inhibitor K1, a suppressor of mast-cell activation (2007), Biosci. Biotechnol. Biochem., 71, 2581-2584.
[Lamour 2008] Lamour, N.F.; Chalfant, C.E. Ceramide kinase and the ceramide-1-phosphate/cPLA2alpha interaction as a therapeutic target (2008), Curr. Drug Targets, 9, 674-682.
[Tsuji 2008] Tsuji, K.; Mitsutake, S.; Yokose, U.; Sugiura, M.; Kohama, T.; Igarashi, Y. Role of ceramide kinase in peroxisome proliferator-activated receptor beta-induced cell survival of mouse keratinocytes (2008), FEBS J., 275, 3815-3826.
[Boath 2008] Boath, A.; Graf, C.; Lidome, E.; Ullrich, T.; Nussbaumer, P.; Bornancin, F. Regulation and traffic of ceramide 1-phosphate produced by ceramide kinase: comparative analysis to glucosylceramide and sphingomyelin (2008), J. Biol. Chem., 283, 8517-8526.
[Graf 2008b] Graf, C.; Zemann, B.; Rovina, P.; Urtz, N.; Schanzer, A.; Reuschel, R.; Mechtcheriakova, D.; Mueller, M.; Fischer, E.; Reichel, C.; Huber, S.; Dawson, J.; Meingassner, J.G.; Billich, A.; Niwa, S.; Badegruber, R.; Van Veldhoven, P.P.; Kinzel, B.; Baumruker, T.; Bornancin, F. Neutropenia with impaired immune response to Streptococcus pneumoniae in ceramide kinase-deficient mice (2008), J. Immunol., 180, 3457-3466.
[Hinkovska-Galcheva 2008] Hinkovska-Galcheva, V.; Clark, A.; VanWay, S.; Huang, J.B.; Hiraoka, M.; Abe, A.; Borofsky, M.; Kunkel, R.G.; Shanley, T.; Shayman, J.A.; Lanni, F.; Petty, H.R.; Boxer, L.A. Ceramide kinase promotes Ca2+ signaling near IgG-opsonized targets and enhances phagolysosomal fusion in COS-1 cells (2008), J. Lipid Res., 49, 531-542.
[Graf 2008c] Graf, C.; Klumpp, M.; Habig, M.; Rovina, P.; Billich, A.; Baumruker, T.; Oberhauser, B.; Bornancin, F. Targeting ceramide metabolism with a potent and specific ceramide kinase inhibitor (2008), Mol. Pharmacol., 74, 925-932.
[Shimizu 2009] Shimizu, M.; Tada, E.; Makiyama, T.; Yasufuku, K.; Moriyama, Y.; Fujino, H.; Nakamura, H.; Murayama, T. Effects of ceramide, ceramidase inhibition and expression of ceramide kinase on cytosolic phospholipase A2alpha; additional role of ceramide-1-phosphate in phosphorylation and Ca2+ signaling (2009), Cell. Signal., 21, 440-447.
[Ruckhaeberle 2009] Ruckhaeberle, E.; Karn, T.; Rody, A.; Hanker, L.; Gaetje, R.; Metzler, D.; Holtrich, U.; Kaufmann, M. Gene expression of ceramide kinase, galactosyl ceramide synthase and ganglioside GD3 synthase is associated with prognosis in breast cancer (2009), J. Cancer Res. Clin. Oncol., 135, 1005-1013.
[Murakami 2010] Murakami, M.; Ito, H.; Hagiwara, K.; Yoshida, K.; Sobue, S.; Ichihara, M.; Takagi, A.; Kojima, T.; Tanaka, K.; Tamiya-Koizumi, K.; Kyogashima, M.; Suzuki, M.; Banno, Y.; Nozawa, Y.; Murate, T. ATRA inhibits ceramide kinase transcription in a human neuroblastoma cell line, SH-SY5Y cells: The role of COUP-TFI (2010), J. Neurochem., 112, 511-520.
[Niwa 2009] Niwa, S.; Graf, C.; Bornancin, F. Ceramide kinase deficiency impairs microendothelial cell angiogenesis in vitro (2009), Microvasc. Res., 77, 389-393.
[Dasgupta 2009] Dasgupta, U.; Bamba, T.; Chiantia, S.; Karim, P.; Tayoun, A.N.; Yonamine, I.; Rawat, S.S.; Rao, R.P.; Nagashima, K.; Fukusaki, E.; Puri, V.; Dolph, P.J.; Schwille, P.; Acharya, J.K.; Acharya, U. Ceramide kinase regulates phospholipase C and phosphatidylinositol 4, 5, bisphosphate in phototransduction (2009), Proc. Natl. Acad. Sci. USA, 106, 20063-20068.
[Bini 2012] Bini, F.; Frati, A.; Garcia-Gil, M.; Battistini, C.; Granado, M.; Martinesi, M.; Mainardi, M.; Vannini, E.; Luzzati, F.; Caleo, M.; Peretto, P.; Gomez-Munoz, A.; Meacci, E. New signalling pathway involved in the anti-proliferative action of vitamin D3 and its analogues in human neuroblastoma cells. A role for ceramide kinase (2012), Neuropharmacology, 63, 524-537.
[Mitsutake 2010] Mitsutake, S.; Kumada, H.; Soga, M.; Hurue, Y.; Asanuma, F.; Nagira, M.; Deguchi, M.; Date, T.; Yokose, U.; Inagaki, Y.; Sugiura, M.; Kohama, T.; Igarashi, Y. Ceramide kinase is not essential but might act as an Ca2+-sensor for mast cell activation (2010), Prostaglandins Other Lipid Mediat., 93, 109-112.
[Payne 2014] Payne, A.W.; Pant, D.K.; Pan, T.C.; Chodosh, L.A. Ceramide kinase promotes tumor cell survival and mammary tumor recurrence (2014), Cancer Res., 74, 6352-6363.
[Pastukhov 2014] Pastukhov, O.; Schwalm, S.; Roemer, I.; Zangemeister-Wittke, U.; Pfeilschifter, J.; Huwiler, A. Ceramide kinase contributes to proliferation but not to prostaglandin E2 formation in renal mesangial cells and fibroblasts (2014), Cell. Physiol. Biochem., 34, 119-133.
[Mietla 2013] Mietla, J.A.; Wijesinghe, D.S.; Hoeferlin, L.A.; Shultz, M.D.; Natarajan, R.; Fowler, A.A.; Chalfant, C.E. Characterization of eicosanoid synthesis in a genetic ablation model of ceramide kinase (2013), J. Lipid Res., 54, 1834-1847.
[Wijesinghe 2014] Wijesinghe, D.S.; Brentnall, M.; Mietla, J.A.; Hoeferlin, L.A.; Diegelmann, R.F.; Boise, L.H.; Chalfant, C.E. Ceramide kinase is required for a normal eicosanoid response and the subsequent orderly migration of fibroblasts (2014), J. Lipid Res., 55, 1298-1309.
[Simanshu 2013] Simanshu, D.K.; Kamlekar, R.K.; Wijesinghe, D.S.; Zou, X.; Zhai, X.; Mishra, S.K.; Molotkovsky, J.G.; Malinina, L.; Hinchcliffe, E.H.; Chalfant, C.E.; Brown, R.E.; Patel, D.J. Non-vesicular trafficking by a ceramide-1-phosphate transfer protein regulates eicosanoids (2013), Nature, 500, 463-467.
[Yu 2019] Yu, J.; Kim, H.M.; Kim, K.P.; Son, Y.; Kim, M.S.; Park, K.S. Ceramide kinase regulates the migration of bone marrow-derived mesenchymal stem cells (2019), Biochem. Biophys. Res. Commun., 508, 361-367 .
[Hori 2020] Hori, M.; Gokita, M.; Yasue, M.; Honda, T.; Kohama, T.; Mashimo, M.; Nakamura, H.; Murayama, T. Down-regulation of ceramide kinase via proteasome and lysosome pathways in PC12 cells by serum withdrawal its protection by nerve growth factor and role in exocytosis (2020), Biochim. Biophys. Acta, 1867, 118714 .
[Won 2018] Won, J.H.; Kim, S.K.; Shin, I.C.; Ha, H.C.; Jang, J.M.; Back, M.J.; Kim, D.K. Dopamine transporter trafficking is regulated by neutral sphingomyelinase 2/ceramide kinase (2018), Cell. Signal., 44, 171-187 .
[Kukreti 2020] Kukreti, H.; Amuthavalli, K. MicroRNA-34a causes ceramide accumulation and effects insulin signaling pathway by targeting ceramide kinase (CERK) in aging skeletal muscle (2020), J. Cell. Biochem., 121, 3070-3089 .
[Newcomb 2018] Newcomb, B.; Rhein, C.; Mileva, I.; Ahmad, R.; Clarke, C.J.; Snider, J.; Obeid, L.M.; Hannun, Y.A. Identification of an acid sphingomyelinase ceramide kinase pathway in the regulation of the chemokine CCL5 (2018), J. Lipid Res., 59, 1219-1229 .
[Yang 2019] Yang, Y.B.; Yin, J.; Huang, L.Q.; Li, J.; Chen, D.K.; Yao, N. Salt enhances disease resistance and suppresses cell death in ceramide kinase mutants (2019), Plant Physiol., 181, 319-331 .